PCI-PSA-SCG2 complex

Organism: Homo sapiens

Subunits:
Prostate-specific antigen (KLK3, UniProt P07288), EC 3.4.21.77. Hydrolyzes semenogelin-1 thus leading to the liquefaction of the seminal coagulum.
Secretogranin-2 (SCG2, UniProt P13521). Secretogranin-2 is a neuroendocrine secretory granule protein, which is the precursor for biologically active peptides
Plasma serine protease inhibitor (SERPINA5, UniProt P05154). Heparin-dependent serine protease inhibitor acting in body fluids and secretions. Inactivates serine proteases by binding irreversibly to their serine activation site. Involved in the regulation of intravascular and extravascular proteolytic activities. Plays hemostatic roles in the blood plasma. Acts as a procoagulant and proinflammatory factor by inhibiting the anticoagulant activated protein C factor as well as the generation of activated protein C factor by the thrombin/thrombomodulin complex. Acts as an anticoagulant factor by inhibiting blood coagulation factors like prothrombin, factor XI, factor Xa, plasma kallikrein and fibrinolytic enzymes such as tissue- and urinary-type plasminogen activators. In seminal plasma, inactivates several serine proteases implicated in the reproductive system. Inhibits the serpin acrosin; indirectly protects component of the male genital tract from being degraded by excessive released acrosin. Inhibits tissue-and urinary-type plasminogen activator, prostate-specific antigen and kallikrein activities; has a control on the sperm motility and fertilization. Inhibits the activated protein C-catalyzed degradation of SEMG1 and SEMG2; regulates the degradation of semenogelin during the process of transfer of spermatozoa from the male reproductive tract into the female tract. In urine, inhibits urinary-type plasminogen activator and kallikrein activities. Inactivates membrane-anchored serine proteases activities such as MPRSS7 and TMPRSS11E. Inhibits urinary-type plasminogen activator-dependent tumor cell invasion and metastasis. May also play a non-inhibitory role in seminal plasma and urine as a hydrophobic hormone carrier by its binding to retinoic acid.